closantel
Rattus norvegicus, Comparative Toxicogenomics Database, MeSH C023342

Closantel results in increased activity of protein:
- Thra, Thrb (PMID 22015988)

Closantel results in increased expression of mRNA:
- Bcl3 (PMID 22015988)
